Organism: Homo sapiens
EC: 2.3.1.-, 2.3.1.291, 2.3.1.24
Specific function: May be involved in sphingolipid synthesis or its regulation (By similarity).

## Reactions
Acyl-CoA+Sphingosine = Coenzyme A+N-Acylsphingosine (experimental data; R01496)
Acyl-CoA+Sphinganine = Coenzyme A+Dihydroceramide (experimental data; R06517)

## Pathways
sphingolipid metabolism

## Associated metabolites
Sphingosine; Coenzyme A; Sphinganine

## Gene Ontology
Biological process: sphingolipid biosynthetic process; ceramide biosynthetic process; phospholipid metabolic process; small molecule metabolic process
Cellular component: nuclear membrane; integral to membrane; nucleus; endoplasmic reticulum membrane
Molecular function: sphingosine N-acyltransferase activity; sequence-specific DNA binding; sequence-specific DNA binding transcription factor activity

Protein: Ceramide synthase 6 (gene CERS6, UniProt Q6ZMG9, HMDBP11633); also called CerS5, LAG1 longevity assurance homolog 6